Subunit: STAT6
Organism: Homo sapiens

Complexes listed under this subunit:
- STAT6 homodimer: STAT6 x2 [ComplexPortal, PDB; PMID 15864272, 22000020, 14755292, 24058793; PDB:4y5u, PDB:4y5w, PDB:5d39]